# TAFA1
Organism: Homo sapiens
Protein name: Chemokine-like protein TAFA-1

Receptors in cell-cell communication lists:
1. CMKLR2 (Chemerin-like receptor 2): listed by ConnectomeDB2025, OmniPath ligrecextra; inferred from the human pair; PMID 29799787
2. GPR1: listed by CellPhoneDB v5; Signaling by TAFA; ligand-receptor
3. GPR160 (Probable G protein-coupled receptor 160): listed by ConnectomeDB2025; inferred from the human pair; PMID 29799787
4. NRXN1 (Neurexin-1): listed by ConnectomeDB2025; inferred from the human pair; PMID 32706374